Reaction: 3-propylidene-Delta 1-pyrroline-5-carboxylate = 4-propyl-L-proline
Not balanced or not checked.
Compounds:
- 3-propylidene-Delta 1-pyrroline-5-carboxylate (MNXM10123; metacycM:CPD-13906), C7H9NO2, charge 0, SMILES C=CC1=CC(C(=O)[O-])[NH2+]C1
- 4-propyl-L-proline (MNXM1104981; metacycM:CPD-13894), C8H15NO2, charge 0, SMILES CCC[C@H]1C[NH2+][C@H](C(=O)[O-])C1

The same reaction in each source database:
- ModelSEED: 1,2,3,6-tetradehydro-propylproline = 4-propyl-L-proline

Names: RXN-12860.c

Source identifiers: ModelSEED rxn23209
MetaNetX MNXR191530
